Pathway figure: Diverse pathways of TAG biosynthesis in plants
Paper: Understanding the dynamic nature of plant lipid anabolic and catabolic metabolism is key to sustainable oilseed engineering. Prasad Parchuri, et al. New Phytol. 2025 Dec 24;249(5). PMC12873504, F2
Text mining of the figure suggests these Homo sapiens genes: LPA, DAG1, PC

Caption: Diverse pathways of TAG biosynthesis in plants. (a) Linear Kennedy pathway; (b) acyl editing and Kennedy pathway; (c) acyl editing and PC‐derived DAG pathway of TAG synthesis; (d) acyl editing and PC‐derived DAG pathway of TAG synthesis and TAG Remodeling. Black arrows indicate the reaction of de novo DAG and TAG synthesis by the linear Kennedy pathway, brown, green, and purple arrows indicate reactions of acyl editing, PC‐derived DAG synthesis, and TAG remodeling, respectively. The blue arrow in (b) and (c) represents Acyl‐CoA independent TAG synthesis. Anabolic, catabolic, and amphibolic reaction catalyzing enzymes are represented in dark red color, green color, and purple color, respectively. Substrates are represented in black color. Fatty acids are represented as the number of carbon:double bonds (10:0/12:0 etc.). Dashed lines indicate acyl transfer or hydrolysis reactions. Substrate abbreviation: DAG, diacylglycerol; G3P, glycerol‐3‐phosphate; LPA, lysophosphatidic acid; LPC, lysophosphatidylcholine; mFA, PC‐modified FA; PA, phosphatidic acid; PC, phosphatidylcholine; TAG, triacylglycerol. Enzyme abbreviations: DGAT, acyl‐CoA:DAG acyltransferase; CPT, CDP‐choline:DAG cholinephosphotransferase; GPAT, acyl‐CoA:G3P acyltransferase; LPAT, acyl‐CoA:LPA acyltransferase; LPCAT, acyl‐CoA:LPC acyltransferase; PAP, PA phosphatase; PDAT, phospholipid:DAG acyltransferase; PDCT, PC:DAG cholinephosphotransferase; PLA2, phospholipase A2; PLC, phospholipase C; PLD/PAP, phospholipase D/PAP. DAG1, DAG2, and DGA3 represent different pools of DAG. sn‐1,2 and sn‐2,3‐DAG represent enantiomers of DAG. Created in BioRender. Bates, P. (2025) https://BioRender.com/b9qk6lt
